TETRADEHYDROACYL-COA (cpd28215) in ModelSEED biochemistry

formula C27H37N7O17P3RS, charge -4; SMILES *C/C=C/C=C/C(=O)SCCNC(=O)CCNC(=O)[C@H](O)C(C)(C)COP(=O)([O-])OP(=O)([O-])OC[C@H]1O[C@@H](n2cnc3c(N)ncnc32)[C@H](O)[C@@H]1OP(=O)([O-])[O-]

Synonyms: a (2E,4E)-(5,6-saturated)-dienoyl-CoA; a (2E,4E)-2,4-dienoyl-CoA; a (2E,4E)-alka-2,4-dienoyl-CoA; a trans,trans-delta2-delta4-dienoyl-CoA; a trans-2,trans-4-dienoyl-CoA

MetaCyc TETRADEHYDROACYL-COA; ChEBI 85111

Formed in:
- trans-3-cis-5-dienoyl-CoA <=> TETRADEHYDROACYL-COA (rxn22966, EC 5.3.3.-)
- NADP + TRANS-D2-ENOYL-COA <=> NADPH + H+ + TETRADEHYDROACYL-COA (rxn24518, EC 1.3.1.34)
Consumed in:
- NADPH + TETRADEHYDROACYL-COA <=> NADP + Trans-3-enoyl-CoAs (rxn22968, EC 1.3.1.34)